MNXR111902: glutathione:glutathionylspermine ligase (ADP-forming)

Reaction: ATP (MNXM3) + glutathione (MNXM490899) + Glutathionylspermine (MNXM7394) = ADP (MNXM40333) + Bis(glutathionyl)spermine (MNXM7134) + phosphate (MNXM9)
Mass and charge balanced.
Compounds:
- ATP (MNXM3; chebi:30616), C10H12N5O13P3, charge -4, SMILES NC1=NC=NC2=C1N=CN2[C@@H]1O[C@H](COP(=O)([O-])OP(=O)([O-])OP(=O)([O-])[O-])[C@@H](O)[C@H]1O
- glutathione (MNXM490899; chebi:57925), C10H16N3O6S, charge -1, SMILES [NH3+][C@@H](CCC(=O)N[C@@H](CS)C(=O)NCC(=O)[O-])C(=O)[O-]
- Glutathionylspermine (MNXM7394; chebi:80568), C20H41N7O5S, charge 0, SMILES NCCCNCCCCNCCCNC(=O)CNC(=O)[C@H](CS)NC(=O)CC[C@H](N)C(=O)O
- ADP (MNXM40333; chebi:456216), C10H12N5O10P2, charge -3, SMILES NC1=NC=NC2=C1N=CN2[C@@H]1O[C@H](COP(=O)([O-])OP(=O)([O-])[O-])[C@@H](O)[C@H]1O
- Bis(glutathionyl)spermine (MNXM7134; chebi:80569), C30H56N10O10S2, charge 0, SMILES N[C@@H](CCC(=O)N[C@@H](CS)C(=O)NCC(=O)NCCCNCCCCNCCCNC(=O)CNC(=O)[C@H](CS)NC(=O)CC[C@H](N)C(=O)O)C(=O)O
- phosphate (MNXM9; chebi:43474), HO4P, charge -2, SMILES [H]OP(=O)([O-])[O-]
EC numbers: 6.3.1.9 (trypanothione synthase)

The same reaction in each source database:
- KEGG R08353 (glutathione:glutathionylspermine ligase (ADP-forming)): ATP + Glutathione + Glutathionylspermine <=> ADP + Orthophosphate + Bis(glutathionyl)spermine
- ModelSEED rxn12043 (glutathione:glutathionylspermine ligase (ADP-forming); R08353): ATP + GSH + Glutathionylspermine = ADP + Phosphate + H+ + Bis(glutathionyl)spermine
